Organism: Rickettsia bellii (strain RML369-C)

Sub-pathway: L-seryl-tRNA(Sec) from L-serine and tRNA(Sec)
Step 1 of 1: Serine--tRNA ligase, gene serS (RBE_0079), UniProt Q1RKF4, EC 6.1.1.11
  tRNA(Ser) + L-serine + ATP = L-seryl-tRNA(Ser) + AMP + diphosphate + H(+) [RHEA:12292]
  tRNA(Sec) + L-serine + ATP = L-seryl-tRNA(Sec) + AMP + diphosphate + H(+) [RHEA:42580]
  Location: Cytoplasm
  Function: Catalyzes the attachment of serine to tRNA(Ser). Is also able to aminoacylate tRNA(Sec) with serine, to form the misacylated tRNA L-seryl-tRNA(Sec), which will be further converted into selenocysteinyl-tRNA(Sec).
  Evidence for the pathway: by sequence model

Pathway: selenocysteinyl-tRNA(Sec) biosynthesis (aminoacyl-trna biosynthesis) in Rickettsia bellii (strain RML369-C).
